CTDSP1: pathway-derived functional interactions
Reactome functional interaction network. Organism: Homo sapiens.

- CTDSP1 acts on [activation] SMAD1, SMAD2, SMAD3.
- CTDSP1 inhibits (-) and is acted on by [activation, inhibition] AR.
- CTDSP1 is acted on by [expression control] EP300, FOXA1, HNF4A, HNF4G, JUND, PAX5, RAD21.